Possible Homo sapiens genes, matched automatically to the figure's text: CISH

Caption: Metabolic pathway schematic overview. Schematic overview of metabolic pathways highlighting the TCA cycle in respect to glutamate, putrescine and GABA synthesis. Metabolites and enzymes are color-coded in accordance to compound classes and enzymes in the network (Figure , (Supplementary Figure ). Adobe Illustrators was used to generate graphical output.
Paper: Correlation-Based Network Analysis of Metabolite and Enzyme Profiles Reveals a Role of Citrate Biosynthesis in Modulating N and C Metabolism in Zea mays. David Toubiana, et al. Front Plant Sci. 2016;7:1022. PMC4940414, Figure 5
Pathway figure: Metabolic pathway schematic overview
